D-Allosamine
KEGG compound C21038
Also called: 2-Amino-2-deoxy-D-allopyranose

Properties:
  Formula: C6H13NO5
  Exact mass: 179.0794
  Mol weight: 179.17

Cross-references:
  PubChem: 254816263
